Pathway figure: MicroRNA biogenesis pathway
Paper: Development of MicroRNAs as Potential Therapeutics against Cancer. Noraini Abd-Aziz, et al. J Oncol. 2020;2020:8029721. PMC7378626, F1
Candidate Homo sapiens genes, from OCR of the figure and alias matching: ERVW-4, DROSHA, DICER1, TARBP2, TARBP2P1, NCOA6, DGCR8, SCPEP1

Caption: MicroRNA biogenesis pathway. miRNA genes are transcribed to produce primary miRNA transcript (pri-miRNA) by RNA polymerase II and cleaved into precursor miRNA transcript (pre-miRNA) by the microprocessor complex Drosha-DGCR8 in the nucleus. The pre-miRNA is then exported into the cytoplasm by Exportin-5 where it is processed into miRNA duplex by Dicer and its interacting partner, TRBP. The miRNA duplex is then unwound into two single-stranded miRNAs. The functional strand of mature miRNA is uploaded onto the RNA-induced silencing complex (RISC) and negatively regulates gene expression resulting in either target mRNA degradation or translation repression, while the passenger strand is degraded.
